Organism: Escherichia coli K-12 MG1655
General function: sodium ion transport

Gene Ontology
Function: integral component of membrane; plasma membrane; sodium ion transport; symporter activity

Protein: Inner membrane symporter YicJ (yicJ, b3657, UniProt P31435)